SynGO synapse annotation of Bin1
Organism: Mus musculus
Type: Gene Ontology causal activity model
Rationale: The authors generate an amphiphysin I KO mouse. In fig3 they demonstrate that uptake of the endocytic tracer FM2-10 is reduced in synaptosomes prepared from KO mice when compared to wild-type mice. In fig 5 the authors use EM to demonstrate that loading of synaptic vesicles with a fluid phase tracer, HRP is decreased in cortical neurons prepared from amphiphysin KO mice.. Experimental description: From the abstract, "We have now generated amphiphysin 1 knockout mice".
Gene products: Bin1

Annotated activities:
1. activity of Bin1 [PMID 11879655]
   part of: synaptic vesicle endocytosis (occurs in neocortex) [PMID 11879655]